Organism: Escherichia coli (strain K12 / MC4100 / BW2952)

Sub-pathway: putrescine from agmatine
Step 1 of 1: Agmatinase, gene speB (BWG_2659), UniProt C5A0K6, EC 3.5.3.11
  agmatine + H2O = urea + putrescine [RHEA:13929]
  Cofactors: Mn(2+)
  Function: Catalyzes the formation of putrescine from agmatine.
  Evidence for the pathway: by sequence model

Pathway: putrescine biosynthesis via agmatine pathway (amine and polyamine biosynthesis) in Escherichia coli (strain K12 / MC4100 / BW2952).
